Data on one enzyme class from the literature (BRENDA)

Reaction and mechanism:
- malonyl-CoA + 6 (2S)-methylmalonyl-CoA + 5 NADPH + 5 H+ = narbonolide + 7 CoA + 7 CO2 + 5 NADP+ + 2 H2O (electron cryo-microscopy (cryo-EM) structures of a full-length polyketide synthase module in three key biochemical states of its catalytic cycle reveals the dynamics of the intramodule acyl carrier protein for sequential binding to catalytic domains within the reaction chamber, and for transferring the elongated and processed polyketide substrate to the next module in the polyketide synthase pathway. During the enzymatic cycle the ketoreductase domain undergoes dramatic conformational rearrangements that enable optimal positioning for reductive processing of the acyl carrier protein-bound polyketide chain elongation intermediate); Streptomyces venezuelae [Whicher 2014]

Natural substrates and products:
- malonyl-CoA + 6 (2S)-methylmalonyl-CoA + 5 NADPH + 5 H+ -> narbonolide + 7 CoA + 7 CO2 + 5 NADP+ + 2 H2O (the product narbonolide is an intermediate in the biosynthesis of methymycin); Streptomyces venezuelae [Lu 2002]

Substrates and products:
- by modification of the type of hexaketide ester employed, product formation may be controled with greater than 10:1 selectivity for either full module catalysis, leading to a 14-membered macrolactone, or direct cyclization to a 12-membered ring; Streptomyces venezuelae, Streptomyces venezuelae ATCC 15439 [Hansen 2015]
- (3R,4R,5E,8R,10S,11S,12R)-3-hydroxy-4,8,10,12-tetramethyl-11-[[(2-nitrophenyl)methoxy]methoxy]-13-(phenylsulfanyl)tridec-5-en-7-one + methylmalonyl N-acetylcysteamine -> ?; Streptomyces venezuelae, Streptomyces venezuelae ATCC 15439 [Hansen 2015]
- (E)-(2S,4R,8R,9R)-S-2-acetamidoethyl 9-hydroxy-2,4,8-trimethyl-5-oxoundec-6-enethioate + (2S)-methylmalonyl-CoA + NADPH + H+ -> narbonolide + ? (the engineered polyketide synthase PikAIII-TE(thioesterase domain) fusion protein accepts and processes the pentaketide to produce 10-deoxymethynolide as the sole product. The polyketide synthase PikAIII/polyketide synthase PikAIV complex processes the pentaketide to produce 10-deoxymethynolide and narbonolide. After incubation of the hexaketide with polyketide synthase PikAIII-TE(thioesterase domain) fusion protein in both the presence and absence of NADPH, no product formation is observed); Streptomyces venezuelae, Streptomyces venezuelae ATCC 15439 [Aldrich 2005]
- despite clear similarities in biochemistry and underlying module organization the picromycin synthase modules 5+TE(thioesterase) and 6+TE(thioesterase) show clear differences in substrate specificity and tolerance; products: (not stated); Streptomyces venezuelae, Streptomyces venezuelae ATCC 15439 [Yin 2003]
- hexaketide N-acetyl cysteamine thioester + (2S)-methylmalonyl-CoA + NADPH + H+ -> narbonolide + ? (incubation of the monomodular polyketide synthase PikAIV with hexaketide and 2-methylmalonyl-CoA results in chain extension to the final heptaketide, release, and cyclization to afford narbonolide. The polyketide synthase PikAIII/polyketide synthase PikAIV complex processes the pentaketide to produce 10-deoxymethynolide and narbonolide. No activity with (E)-(2S,4R,8R,9R)-S-2-acetamidoethyl 9-hydroxy-2,4,8-trimethyl-5-oxoundec-6-enethioate (i.e. pentaketide) to produce 10-deoxymethynolide); Streptomyces venezuelae, Streptomyces venezuelae ATCC 15439 [Aldrich 2005]
- malonyl-CoA + 6 (2S)-methylmalonyl-CoA + 5 NADPH + 5 H+ -> narbonolide + 7 CoA + 7 CO2 + 5 NADP+ + 2 H2O (the enzyme also produces 10-deoxymethynolide (see EC 2.3.1.239, 10-deoxymethynolide synthase). The enzyme has 29 active sites arranged in four polypeptides (pikAI - pikAIV) with a loading domain, six extension modules and a terminal thioesterase domain. Each extension module contains a ketosynthase (KS), keto reductase (KR), an acyltransferase (AT) and an acyl-carrier protein (ACP). Not all active sites are used in the biosynthesis); Streptomyces venezuelae [Lu 2002]
- methylmalonyl-N-acetylcysteamine + S-phenyl (2S,4R,6E,8R,9R)-9-hydroxy-2,4,8-trimethyl-5-oxoundec-6-enethioate -> 3-dihydro-narbonolide + 10-deoxymethynolide + CoA + CO2 + NADP+ + H2O (product: products formed by chimeric polykeitde synthase construcuts); Streptomyces venezuelae, Streptomyces venezuelae ATCC 15439 [Chemler 2015]
- N-(2-[[(2R,3S,4S,6R,8E,10R,11R)-11-hydroxy-2,4,6,10-tetramethyl-3-[[(2-nitrophenyl)methoxy]methoxy]-7-oxotridec-8-en-1-yl]sulfanyl]ethyl)acetamide + methylmalonyl N-acetylcysteamine -> ?; Streptomyces venezuelae [Hansen 2015]

Cofactors:
- enzyme utilizes an oxidized quinone as co-factor; Streptomyces venezuelae [Chemler 2015, Hansen 2015]
- enzyme utilizes an oxidized quinone as cofactor; Streptomyces venezuelae [Li 2015]

KM:
- both PikAIV(DELTAAT) and PikAIV(DELTAACP) display similar apparent kcat values for 10-deoxymethynolide production, which are approximately 2fold lower than the calculated kcat from wild-type PikAIII and PikAIV. Likewise, both PikAIV mutants display similar apparent KM values that are also reduced 2fold when compared to the KM from PikAIII and PikAIV. The equivalent decrease in the apparent kinetic parameters for both mutants results in a specificity constant (kcat/KM) that is comparable to wild-type, further emphasizing the non-critical role of these catalytic domains in 10-deoxymethynolide production. Both PikAIII(DELTADock) (partial deletions of PikAIII C-terminal domain) and PikAIV(DELTADock) (partial deletion of PikAIV N-terminal docking domains) display apparent kcat values (0.044/min and 0.053/min), which are significantly decrease relative to the kcat observed with wild-type PikAIII and PikAIV. The apparent KM values for PikAIII(DELTADock) and PikAIV (DELTADock) decrease 35 fold compared to wild-type, resulting in specificity constants (kcat/KM) that are 14fold and 8fold lower, respectively. Combining PikAIII(DELTADock) and PikAIV(DELTADock) together do not result in an additional rate decrease. The kinetic parameters are comparable to those obtained when either truncated monomodule is paired with its wild-type partner; Streptomyces venezuelae [Kittendorf 2007]
- steady state kinetic parameters for diketides with wild-type and mutant thioesterase domain of methymycin/picromycin synthase; Streptomyces venezuelae [Lu 2002]
- 0.41 mM for (E)-(2S,4R,8R,9R)-S-2-acetamidoethyl 9-hydroxy-2,4,8-trimethyl-5-oxoundec-6-enethioate (pH 7.2, 30°C, Km-valkue for activity with the polyketide synthase PikAIII/polyketide synthase PikAIV complex in formation of narbonolide); Streptomyces venezuelae [Aldrich 2005]

kcat:
- steady state kinetic parameters for diketides with wild-type and mutant thioesterase domain of methymycin/picromycin synthase; Streptomyces venezuelae [Lu 2002]
- 0.055 s-1 for (E)-(2S,4R,8R,9R)-S-2-acetamidoethyl 9-hydroxy-2,4,8-trimethyl-5-oxoundec-6-enethioate (pH 7.2, 30°C, kcat for activity with the polyketide synthase PikAIII/polyketide synthase PikAIV complex in formation of narbonolide); Streptomyces venezuelae [Aldrich 2005]

kcat/KM:
- steady state kinetic parameters for diketides with wild-type and mutant thioesterase domain of methymycin/picromycin synthase; Streptomyces venezuelae [Lu 2002]
- 0.13 mM-1 s-1 for (E)-(2S,4R,8R,9R)-S-2-acetamidoethyl 9-hydroxy-2,4,8-trimethyl-5-oxoundec-6-enethioate (pH 7.2, 30°C, kcat/Km-value for activity with the polyketide synthase PikAIII/polyketide synthase PikAIV complex in formation of narbonolide); Streptomyces venezuelae [Aldrich 2005]

Function:
- metabolism (the enzyme is involved in the biosynthesis of narbonomycin); Streptomyces venezuelae [Lu 2002]
- physiological function (in modular type I polyketide synthases the presence of the three processing domains, i.e. ketoreductase (KR), dehydratase (DH), and enoylreductase (ER), are varied in each module, leading to a fully reduced, partially reduced, or unreduced segment on the polyketide chain. Dehydratase PikDH2 converts D-alcohol substrates to trans-olefin products. The reaction is reversible with equilibrium constants ranging from 1.2 to 2. The enzyme activity is robust, and PikDH2 can be used for the chemoenzymatic synthesis of unsaturated triketide products. PikDH2 shows remarkably strict substrate specificity and is unable to turn over substrates that are epimeric at the beta-, gamma-, or delta-position); Streptomyces venezuelae [Li 2015]

Variants:
- multimodular separation can lead to only a modest decrease in the overall production of the final polyketide production. PikAI is a multimodular component of the pikromyin polyketide synthase and houses both the loading domain and the first two extension modules, joined by short intraprotein linkers. PikAI can be separated into two proteins at either of these linkers, only when matched pairs of docking domains from a heterologous modular phoslactomycin PKS are used in place of the intraprotein linker. In both cases the yields of pikromycin produced by the Streptomyces venezuelae mutant are 50% of that of a Streptomyces venezuelae strain expressing the native trimodular PikAI. Expression of module 2 as a monomodular protein fused to a heterologous N-terminal docking domain is also observed to give almost a tenfold improvement in the in vivo generation of pikromycin from a synthetic diketide intermediate Streptomyces venezuelae; Streptomyces venezuelae [Yan 2009]
- PikAI is a multimodular component of the pikromyin polyketide synthase and houses both the loading domain and the first two extension modules, joined by short intraprotein linkers. PikAI can be separated into two proteins at either of these linkers, only when matched pairs of docking domains from a heterologous modular phoslactomycin polyketide synthase are used in place of the intraprotein linker. In both cases the yields of pikromycin produced by the Streptomyces venezuelae mutant are 50% of that of a Streptomyces venezuelae strain expressing the native trimodular PikAI. This observation provides evidence that such separations do not dramatically impact the efficiency of the entire in vivo biosynthetic process. Expression of module 2 as a monomodular protein fused to a heterologous N-terminal docking domain is also observed to give almost a tenfold improvement in the in vivo generation of pikromycin from a synthetic diketide intermediate. These results demonstrate the utility of docking domains to manipulate biosynthetic processes catalyzed by modular polyketide synthases and the quest to generate novel polyketide products Streptomyces venezuelae; Streptomyces venezuelae [Yan 2009]

Subunits:
- More pikromyin polyketide synthase is comprised of a loading module and six extension modules. PikAI is a multimodular component of this pikromyin polyketide synthase and houses both the loading domain and the first two extension modules, joined by short intraprotein linkers; Streptomyces venezuelae [Yan 2009]
- More the enzyme is a multifunctional, modular polyketide synthase; Streptomyces venezuelae [Yin 2003]

pH optimum:
- pH-dependence of the hydrolysis of thioesters by the thioesterase domain of methymycin/picromycin synthase with diketides; Streptomyces venezuelae [Lu 2002]
- 7.2 (assay at); Streptomyces venezuelae [Kittendorf 2007, Aldrich 2005]

Temperature optimum:
- 30 assay at; Streptomyces venezuelae [Yin 2003]
- 30 °C (assay at); Streptomyces venezuelae [Kittendorf 2007, Aldrich 2005]

Cloning:
- expression in Escherichia coli; Streptomyces venezuelae [Whicher 2014]
- expression in Streptomyces venezuelae; Streptomyces venezuelae [Chemler 2015]
- expression of functional polyketide synthase modules in Escherichia coli; Streptomyces venezuelae [Yin 2003]
- overexpression of pikromycin modules PikAIII and PIkAIV in Escherichia coli; Streptomyces venezuelae [Kittendorf 2007]
- overexpression of polyketide synthase PikAIII, and polyketide synthase PikAIV in Escherichia coli; Streptomyces venezuelae [Aldrich 2005]
- the picromycin/methymycin PKS genes (pikAI, PikAII, PikAIII, PikAIV and pikAV) are functionally expressed in the heterologous host Streptomyces lividans, resulting in production of both narbonolide and 10-deoxymethynolide; Streptomyces venezuelae [Tang 1999]
- the thioesterase domain of the methymycin/picromycin synthase (PICS) is functionally expressed in Escherichia coli; Streptomyces venezuelae [Lu 2002]

Application:
- synthesis (substrate engineering approaches to control the catalytic cycle of a full polykeitde synthase module harboring multiple domains. Using alternatively activated native hexaketide substrates, product formation may be controled with greater than 10:1 selectivity for either full module catalysis, leading to a 14-membered macrolactone, or direct cyclization to a 12-membered ring); Streptomyces venezuelae [Hansen 2015]
- synthesis (versatile method for generating and identifying functional chimeric PKS enzymes for synthesizing custom macrolactones and macrolides. PKS genes from the pikromycin and erythromycin pathways are hybridized in Saccharomyces cerevisiae to generate hybrid libraries. Streptomyces venezuelae strains that expressed active chimeric enzymes with new functionality are capable of producing engineered macrolactones); Streptomyces venezuelae [Chemler 2015]

Enzyme: EC 2.3.1.240: narbonolide synthase.
Synonyms: methymycin/picromycin polyketide synthase, picromycin/methymycin PKS, picromycin/methymycin polyketide synthase, PICS, PikAI, PikAIII, PikAIV, pikromycin PKS, pikromycin polyketide synthase, type I polyketide synthase PikAIV
BRENDA pathways: macrolide antibiotic biosynthesis
KEGG pathways: Biosynthesis of 12-, 14- and 16-membered macrolides; Biosynthesis of secondary metabolites
MetaCyc pathways: narbomycin, pikromycin and novapikromycin biosynthesis
Protein:
- Streptomyces venezuelae, Streptomyces venezuelae ATCC 15439 [Chemler 2015, Hansen 2015, Li 2015]
- pikAI (Q9ZGI5) (and Q9ZGI4 and Q9ZGI3 and Q9ZGI2 and Q9ZGI1 Q9ZGI5: type I polyketide synthase PikAI, Q9ZGI4: type I polyketide synthase PikAII, Q9ZGI3: type I polyketide synthase PikAIII, Q9ZGI2: type I polyketide synthase PikAIV, Q9ZGI1: thioesterase II PikAV. Multifunctional, modular enzyme); Streptomyces venezuelae, Streptomyces venezuelae ATCC 15439 [Tang 1999, Yan 2009, Yin 2003]
- pikAI (Q9ZGI5), pikAII (Q9ZGI4), pikAIII (Q9ZGI3), pikAIV (Q9ZGI2), pikAV (Q9ZGI1) (Q9ZGI5: type I polyketide synthase PikAI, Q9ZGI4: type I polyketide synthase PikAII, Q9ZGI3: type I polyketide synthase PikAIII, Q9ZGI2: type I polyketide synthase PikAIV, Q9ZGI1: thioesterase II PikAV); Streptomyces venezuelae [Lu 2002]
- pikAI (Q9ZGI5), pikAII (Q9ZGI4), pikAIII (Q9ZGI3), pikAIV (Q9ZGI2), pikAV (Q9ZGI1) (Q9ZGI5: type I polyketide synthase PikAI, Q9ZGI4: type I polyketide synthase PikAII, Q9ZGI3: type I polyketide synthase PikAIII, Q9ZGI2: type I polyketide synthase PikAIV, Q9ZGI1: thioesterase II PikAV. Multifunctional, modular enzyme); Streptomyces venezuelae, Streptomyces venezuelae ATCC 15439 [Kittendorf 2007, Aldrich 2005, Whicher 2014]
Names used:
- methymycin/picromycin polyketide synthase; Streptomyces venezuelae [Lu 2002]
- picromycin/methymycin PKS; Streptomyces venezuelae [Tang 1999]
- picromycin/methymycin polyketide synthase; Streptomyces venezuelae [Tang 1999, Yin 2003]
- PICS; Streptomyces venezuelae [Lu 2002]
- PikAI; Streptomyces venezuelae [Li 2015]
- PikAIII; Streptomyces venezuelae [Chemler 2015]
- PikAIV; Streptomyces venezuelae [Chemler 2015]
- pikromycin polyketide synthase; Streptomyces venezuelae [Kittendorf 2007, Yan 2009]
- type I polyketide synthase PikAIV; Streptomyces venezuelae [Hansen 2015]

References:
[Lu 2002] Lu, H.; Tsai, S.; Khosla, C.; Cane, D. Expression, site-directed mutagenesis, and steady state kinetic analysis of the terminal thioesterase domain of the methymycin/picromycin polyketide synthase (2002), Biochemistry, 41, 12590-12597.
[Kittendorf 2007] Kittendorf, J.D.; Beck, B.J.; Buchholz, T.J.; Seufert, W.; Sherman, D.H. Interrogating the molecular basis for multiple macrolactone ring formation by the pikromycin polyketide synthase (2007), Chem. Biol., 14, 944-954.
[Tang 1999] Tang, L.; Fu, H.; Betlach, M.C.; McDaniel, R. Elucidating the mechanism of chain termination switching in the picromycin/methymycin polyketide synthase (1999), Chem. Biol., 6, 553-558.
[Yan 2009] Yan, J.; Gupta, S.; Sherman, D.H.; Reynolds, K.A. Functional dissection of a multimodular polypeptide of the pikromycin polyketide synthase into monomodules by using a matched pair of heterologous docking domains (2009), ChemBioChem, 10, 1537-1543.
[Yin 2003] Yin, Y.; Lu, H.; Khosla, C.; Cane, D.E. Expression and kinetic analysis of the substrate specificity of modules 5 and 6 of the picromycin/methymycin polyketide synthase (2003), J. Am. Chem. Soc., 125, 5671-5676.
[Aldrich 2005] Aldrich, C.C.; Beck, B.J.; Fecik, R.A.; Sherman, D.H. Biochemical investigation of pikromycin biosynthesis employing native penta- and hexaketide chain elongation intermediates (2005), J. Am. Chem. Soc., 127, 8441-8452.
[Whicher 2014] Whicher, J.R.; Dutta, S.; Hansen, D.A.; Hale, W.A.; Chemler, J.A.; Dosey, A.M.; Narayan, A.R.; Hakansson, K.; Sherman, D.H.; Smith, J.L.; Skiniotis, G. Structural rearrangements of a polyketide synthase module during its catalytic cycle (2014), Nature, 510, 560-564.
[Chemler 2015] Chemler, J.A.; Tripathi, A.; Hansen, D.A.; ONeil-Johnson, M.; Williams, R.B.; Starks, C.; Park, S.R.; Sherman, D.H. Evolution of efficient modular polyketide synthases by homologous recombination (2015), J. Am. Chem. Soc., 137, 10603-10609.
[Hansen 2015] Hansen, D.A.; Koch, A.A.; Sherman, D.H. Substrate controlled divergence in polyketide synthase catalysis (2015), J. Am. Chem. Soc., 137, 3735-3738.
[Li 2015] Li, Y.; Dodge, G.J.; Fiers, W.D.; Fecik, R.A.; Smith, J.L.; Aldrich, C.C. Functional characterization of a dehydratase domain from the pikromycin polyketide synthase (2015), J. Am. Chem. Soc., 137, 7003-7006.